Olfr66 (MGI:MGI:1341906)
GO-CAM causal activity model. Organism: Mus musculus.

Annotated activities:
- Or51b4 acts causally upstream of or within sensory perception of smell [sequence alignment: PMID 14611657]
- Or51b4 acts causally upstream of or within G protein-coupled receptor signaling pathway [sequence alignment: PMID 14611657]
- Or51b4 has olfactory receptor activity [sequence alignment: PMID 14611657]
Other statements:
- Or51b4 (located in membrane) [sequence alignment: PMID 14611657]